# Prometryn
KEGG compound C18542

[Properties]
- Formula: C10H19N5S
- Exact mass: 241.1361
- Mol weight: 241.36

[Classification]
- Pesticides > Pesticides > Herbicides > Triazine herbicides

[Cross-references]
- CAS: 7287-19-6
- PubChem: 124489216
- ChEBI: 26276
